MNXR159484: Efflux of lovastatin lactone by P-gp from the enterocytes into lumen

Reaction: H(+) [side 1] + ADP [side 1] + lovastatin [side 2] + phosphate [side 1] = ATP [side 1] + lovastatin [side 1] + H2O [side 1]
Mass and charge balanced. Transport between compartments.

The same reaction in each source database:
- BiGG LVSTPGPtu (Efflux of lovastatin lactone by P-gp from the enterocytes into lumen): ADP C10H12N5O10P2 [cytosol] + H+ [cytosol] + Phosphate [cytosol] + Lovastatin lactone form [extracellular] = ATP C10H12N5O13P3 [cytosol] + H2O H2O [cytosol] + Lovastatin lactone form [cytosol]
- VMH LVSTPGPtu: Water [cytosol] + ATP [cytosol] + lovastatin lactone form [cytosol] => h [cytosol] + ADP [cytosol] + hydrogenphosphate [cytosol] + lovastatin lactone form [extracellular]
